A biochemical reaction

Equation
Zeaxanthin + 2 UDP-glucose <=> Zeaxanthin diglucoside + 2 UDP

Compounds
UDP (C00015, C9H14N2O12P2)
UDP-glucose (C00029, C15H24N2O17P2)
Zeaxanthin (C06098, C40H56O2)
Zeaxanthin diglucoside (C15969, C52H76O12)

Substrate-product pairs
UDP / UDP-glucose (RC00005)
Zeaxanthin / Zeaxanthin diglucoside (RC01992)

Pathways
Carotenoid biosynthesis (map00906)
Biosynthesis of secondary metabolites (map01110)

Name of this reaction: UDP-glucose:zeaxanthin beta-D-glucosyltransferase
KEGG reaction R07574

Enzymes
zeaxanthin glucosyltransferase (EC 2.4.1.276)

Orthologs
zeaxanthin glucosyltransferase (crtX, K14596)

Comment
multistep reaction
Zeaxanthin glucosyl transferase(crtX)

Cross-references
RHEA: 31546
